# Cyproterone (INN)
KEGG drug D07766
Also called: Ciproterona Servycal (TN)

[Properties]
- Formula: C22H27ClO3
- Exact mass: 374.1649
- Mol weight: 374.90

[Efficacy]
- Androgen receptor antagonist

[Targets]
- NR3C4 (AR)

[Pathways of the targets]
- Oocyte meiosis (hsa04114)

[Class]
- Antineoplastic
- DG01591  Androgen receptor antagonist
- DG01623  Steroid-type antiandrogen

[Classification]
- Anatomical Therapeutic Chemical (ATC) classification > G GENITO URINARY SYSTEM AND SEX HORMONES > G03 SEX HORMONES AND MODULATORS OF THE GENITAL SYSTEM > G03H ANTIANDROGENS > G03HA Antiandrogens, plain > G03HA01 Cyproterone
- Drug groups > Antineoplastic > DG01591  Androgen receptor antagonist > DG01623  Steroid-type antiandrogen > DG00475  Cyproterone
- Target-based classification of drugs > Nuclear receptors > Estrogen like receptors > 3-Ketosteroid receptor > NR3C4 (AR)

[Comment]
- ATC code: G03HA01
- Chemical structure group: DG00475

[Cross-references]
- CAS: 2098-66-0
- PubChem: 51092058
- LigandBox: D07766
- NIKKAJI: J34.128B
